One subsystem of Published model iMA945, a genome-scale metabolic model of an organism that the file does not name: 19 reactions.
The model file names no subsystems; reactions are grouped by the subsystem or pathway that their identifiers have in BiGG, VMH, KEGG or MetaCyc, so a group may be only a fragment of its pathway.

1. enolase, EC 4.2.1.11
   2pg ⇌ h2o + pep  (cytoplasm)

2. pyruvate kinase, EC 2.7.1.40
   adp + h + pep → atp + pyr  (cytoplasm)

3. pyruvate dehydrogenase, EC 1.2.1, 1.2.1.51, 1.2.4.1
   coa + nad + pyr → accoa + co2 + nadh  (cytoplasm)

4. phosphoenolpyruvate synthase, EC 2.7.9.2
   atp + h2o + pyr → amp + 2 h + pep + pi  (cytoplasm)

5. fructose 6-phosphate aldolase, EC 4.1.2
   f6p ⇌ dha + g3p  (cytoplasm)

6. fructose-bisphosphate aldolase, EC 4.1.2.13
   fdp ⇌ dhap + g3p  (cytoplasm)

7. triose-phosphate isomerase, EC 5.3.1.1
   dhap ⇌ g3p  (cytoplasm)

8. glyceraldehyde-3-phosphate dehydrogenase, EC 1.2.1.12, 1.2.1.59
   g3p + nad + pi ⇌ 13dpg + h + nadh  (cytoplasm)

9. phosphoglycerate kinase, EC 2.7.2.3
   3pg + atp ⇌ 13dpg + adp  (cytoplasm)

10. Glucose-1-phosphatase, EC 3.1.3.10
   g1p + h2o → glc-D + pi  (periplasm)

11. phosphofructokinase, EC 2.7.1.11
   atp + f6p → adp + fdp + h  (cytoplasm)

12. phosphoglycerate mutase, EC 5.4.2.1, 5.4.2.11, 5.4.2.12
   2pg ⇌ 3pg  (cytoplasm)

13. glucose-6-phosphate phosphatase, EC 3.1.3.58, 3.1.3.9
   g6p + h2o → glc-D + pi  (cytoplasm)

14. hexokinase (D-glucose:ATP), EC 2.7.1.1, 2.7.1.2
   atp + glc-D → adp + g6p + h  (cytoplasm)

15. 1,4-alpha-glucan branching enzyme (glycogen -> bglycogen), EC 2.4.1.18
   glycogen → bglycogen  (cytoplasm)

16. glycogen debranching enzyme (bglycogen -> glycogen), EC 2.4.1.18
   bglycogen → glycogen  (cytoplasm)

17. glycogen phosphorylase
   glycogen + pi → g1p  (cytoplasm)

18. glucose-1-phosphate adenylyltransferase, EC 2.7.7.27
   atp + g1p + h → adpglc + ppi  (cytoplasm)

19. glycogen synthase (ADPGlc), EC 2.4.1.21
   adpglc → adp + glycogen + h  (cytoplasm)

Subsystem: Glycolysis / Gluconeogenesis